Ileal FGF15/FGF19 secretion, decreased
Key event 2422, AOP-Wiki

Level of organisation: Cellular
Upstream events: Inhibition, Intestinal FXR
Downstream events: Hepatic CYP7A1, increased

Part of:
- Intestinal FXR inhibition leading to steatohepatitis via gut‑liver axis dysregulation (AOP 642, as key event)